Ortholog: Inoviridae minor coat protein
KEGG ortholog K27028
Symbol: gp08
